Peptidyl arginine deiminases
Organism: Homo sapiens
Source: HGNC, mainclass

Members (5):
1. PADI1, PADI2, PADI3, PADI4, PADI6